MNXR204090: reaction in the MetaNetX namespace

Reaction: 2 UDP + (Gal)6 (Glc)1 (GlcNAc)3 (LFuc)2 (Cer)1 = 2 UDP-alpha-D-galactose + (Gal)4 (Glc)1 (GlcNAc)3 (LFuc)2 (Cer)1
Not balanced or not checked.
Compounds:
- UDP (MNXM1102128; chebi:58223), C9H11N2O12P2, charge -3, SMILES O=C1C=CN([C@@H]2O[C@H](COP(=O)([O-])OP(=O)([O-])[O-])[C@@H](O)[C@H]2O)C(=O)N1
- (Gal)6 (Glc)1 (GlcNAc)3 (LFuc)2 (Cer)1 (MNXM1563982; vmhM:galgalfucfucgalacglcgalacglcgal14acglcgalgluside_hs), C97H165N4O61*, charge 0, SMILES [*]C(=O)N[C@@H](CO[C@@H]1O[C@H](CO)[C@@H](O[C@@H]2O[C@H](CO)[C@H](O)[C@H](O[C@@H]3O[C@H](CO)[C@@H](O[C@@H]4O[C@H](CO[C@@H]5O[C@H](CO)[C@@H](O[C@@H]6O[C@H](CO)[C@H](O)[C@H](O[C@H]7O[C@H](CO)[C@H](O)[C@H](O)[C@H]7O)[C@H]6O)[C@H](O[C@@H]6O[C@@H](C)[C@@H](O)[C@@H](O)[C@@H]6O)[C@H]5NC(C)=O)[C@H](O)[C@H](O[C@@H]5O[C@H](CO)[C@@H](O[C@@H]6O[C@H](CO)[C@H](O)[C@H](O[C@H]7O[C@H](CO)[C@H](O)[C@H](O)[C@H]7O)[C@H]6O)[C@H](O[C@@H]6O[C@@H](C)[C@@H](O)[C@@H](O)[C@@H]6O)[C@H]5NC(C)=O)[C@H]4O)[C@H](O)[C@H]3NC(C)=O)[C@H]2O)[C@H](O)[C@H]1O)[C@H](O)/C=C/CCCCCCCCCCCCC
- UDP-alpha-D-galactose (MNXM1104754; chebi:66914), C15H22N2O17P2, charge -2, SMILES O=C1C=CN([C@@H]2O[C@H](COP(=O)([O-])OP(=O)([O-])O[C@H]3O[C@H](CO)[C@H](O)[C@H](O)[C@H]3O)[C@@H](O)[C@H]2O)C(=O)N1
- (Gal)4 (Glc)1 (GlcNAc)3 (LFuc)2 (Cer)1 (MNXM1563969; vmhM:fucfucgalacglcgalacglcgal14acglcgalgluside_hs), C85H145N4O51*, charge 0, SMILES [*]C(=O)N[C@@H](CO[C@@H]1O[C@H](CO)[C@@H](O[C@@H]2O[C@H](CO)[C@H](O)[C@H](O[C@@H]3O[C@H](CO)[C@@H](O[C@@H]4O[C@H](CO[C@@H]5O[C@H](CO)[C@@H](O[C@@H]6O[C@H](CO)[C@H](O)[C@H](O)[C@H]6O[C@@H]6O[C@@H](C)[C@@H](O)[C@@H](O)[C@@H]6O)[C@H](O)[C@H]5NC(C)=O)[C@H](O)[C@H](O[C@@H]5O[C@H](CO)[C@@H](O[C@@H]6O[C@H](CO)[C@H](O)[C@H](O)[C@H]6O[C@@H]6O[C@@H](C)[C@@H](O)[C@@H](O)[C@@H]6O)[C@H](O)[C@H]5NC(C)=O)[C@H]4O)[C@H](O)[C@H]3NC(C)=O)[C@H]2O)[C@H](O)[C@H]1O)[C@H](O)/C=C/CCCCCCCCCCCCC

The same reaction in each source database:
- VMH ABO9g: 2 UDP-D-galactose(2-) + (Gal)4 (Glc)1 (GlcNAc)3 (LFuc)2 (Cer)1 => 2 h + 2 UDP + (Gal)6 (Glc)1 (GlcNAc)3 (LFuc)2 (Cer)1
